Canonical TGFB/SMAD and Wnt/Beta-catenin signaling pathway
Complex regulation of cardiac fibrosis: insights from immune cells and signaling pathways. Wutian Rao, et al. J Transl Med. 2025;23(NA). PMC11869728, F1

Overview of canonical TGF-β/SMAD and Wnt/β-catenin signaling pathway. Released from TGF-β complex, active TGF-β binding to TGF-β receptor initiates SMAD-dependent signaling pathway and promotes the transcription of profibrotic genes. SMAD6/7 exerts an inhibitory role in TGF-β signaling pathway. Wnt protein binds to receptor (complex receptor comprised of FZD and LRP5/6), which results in instability of destruction complex and subsequent increase of β-catenin. Increased β-catenin translocates into nuclear to enhance targeted profibrotic genes expression. APC adenomatous polyposis coli protein, CK1 casein kinase1, GSK-3β glycogen synthase kinase-3β, LRP5/6 low-density lipoprotein receptor-related protein 5/6, FZD frizzled, TGF-β transforming growth factor-β

Possible Homo sapiens genes, matched automatically to the figure's text: SMAD2, SMAD3, SMAD7, SMAD6, SMAD4, LRP5, LRP6, APC, CTNNB1
